MNXR206296: reaction in the MetaNetX namespace

Reaction: 1-Eicosatrienoylglycerophosphoethanolamine (Delta 11, 14, 17), Lpe (20:3) + R total 2 position = 1,2-distearoylphosphatidylethanolamine + H2O
Not balanced or not checked.
Compounds:
- 1-Eicosatrienoylglycerophosphoethanolamine (Delta 11, 14, 17), Lpe (20:3) (MNXM1560719; vmhM:pe203_hs), C25H46NO7P, charge 0, SMILES CCC=CCC=CCC=CCCCCCCCCCC(=O)OCC(O)COP(=O)(O)OCCN
- R total 2 position (MNXM1563867; vmhM:Rtotal2), CO2*, charge -1, SMILES [*]C(=O)[O-]
- 1,2-distearoylphosphatidylethanolamine (MNXM733922; chebi:47764), C41H82NO8P, charge 0, SMILES CCCCCCCCCCCCCCCCCC(=O)OCC(COP(=O)(O)OCCN)OC(=O)CCCCCCCCCCCCCCCCC
- H2O (WATER; mnx:WATER), H2O, charge 0, SMILES [H]O[H]

The same reaction in each source database:
- VMH PE203_HSPLA2: Water + phosphatidylethanolamine => h + R total 2 position + 1-Eicosatrienoylglycerophosphoethanolamine (Delta 11, 14, 17), Lpe (20:3)
